Shigella flexneri Y O-antigen
KEGG glycan G11573
Also called: (GlcNAc)1 (LRha)3 (*)2

Properties
* Composition: (GlcNAc)1 (LRha)3 (*)2

Cross-references
* GlyTouCan: G98477AV
* JCGGDB: JCGG-STR024430

References
* Lipkind GM et al. A computer-assisted structural analysis of regular polysaccharides on the basis of 13C-n.m.r. data. Carbohydr Res 175:59-75 (1988) PMID:3378242
* Jansson PE et al. A 2D-1H-n.m.r. study of some Shigella flexneri O-polysaccharides. Carbohydr Res 166:271-82 (1987) PMID:3315202
